Organism: Escherichia coli K-12
EC: 2.7.7.61

## Function
Involved in prosthetic group biosynthetic process. Transfers 2-(5''-triphosphoribosyl)-3'- dephosphocoenzyme-A on a serine residue to the apo-acyl carrier protein (gamma chain) of the citrate lyase to yield holo-acyl carrier protein.

## Reactions catalysed
2'-(5-Triphosphoribosyl)-3'-dephospho-CoA +  [an apo citrate-lyase acyl-carrier protein] => Pyrophosphate + Hydrogen Ion + [a holo citrate lyase acyl-carrier protein]

Enzyme or complex: apo-citrate lyase phosphoribosyl-dephospho-CoA transferase (Apo-citrate lyase phosphoribosyl-dephospho-CoA transferase, citX, UniProt P0A6G5)